OptFlux repository model iFap484: xanthine
Organism: Faecalibacterium prausnitzii
1 reaction and 1 gene.

reaction | equation | compartment | EC | gene rule | PMID
xanthine transport in via proton symport (periplasm) | H+ [extraorganism] + Xanthine_C5H4N4O2 [extraorganism] → H+ [cytosol] + Xanthine_C5H4N4O2 [cytosol] | several | - | FAEPRAA2165_01586 | - Closed in the default model.